Regulon: SczA regulon
Organism: Streptococcus mitis B6
Source: RegPrecise 3
Regulator type: Transcription factor
Regulation mode: repressor
Size: 2 genes in 2 operons
Method: comparative genomics reconstruction; positions are relative to the first gene's start codon
Biological process: Zinc resistance
Effector: Zinc ion, (Zn2+)
Regulator family: TetR
Regulator locus tag: smi_0517
Regulog: SczA - Streptococcaceae

Regulated operons:
- czcD. Site: TGTTCAGAACTGAATA at -113 (score 5.8). Genes: czcD (smi_0518): Cobalt-zinc-cadmium resistance protein CzcD.
- sczA. Site: TATTCAGTTCTGAACA at -35 (score 5.8). Genes: sczA (smi_0517): Zinc stress response transcriptional regulator SczA, TetR family.
